MAOA
Organism: Homo sapiens
Identifier: P21397
Protein name: Amine oxidase [flavin-containing] A

Regulation collected from pathway and interaction resources:
1. MAPK14 (Mitogen-activated protein kinase 14) acts on MAOA [PhosphoSite, iPTMnet; PMID 19645722, 19650872]
2. Signalling regulators without a cited paper, each activates MAOA: ALOX15, SRY [Wang]
3. Signalling regulators without a cited paper, each inhibits MAOA: CDCA7L [Wang]
4. SP1 (Transcription factor Sp1) induces transcription of MAOA [ExTRI, GEREDB, NTNU.Curated, PAZAR; PMID 15654081, 16728402, 19661285, 7996184]
5. CDCA7L (Cell division cycle-associated 7-like protein) regulates transcription of MAOA [PAZAR; PMID 15654081, 16728402]
6. FOXO1 (Forkhead box protein O1) represses transcription of MAOA [ExTRI, NTNU.Curated; PMID 21775495]
7. NHLH2 (Helix-loop-helix protein 2) induces transcription of MAOA [ExTRI, SIGNOR, TRRUST, DoRothEA confidence D; PMID 22169038]
8. NR3C1 (Glucocorticoid receptor) induces transcription of MAOA [ExTRI, GOA, NTNU.Curated, PAZAR, TRRUST, DoRothEA confidence D; PMID 16728402]
9. hsa-miR-22-3p targets the mRNA of MAOA [miRTarBase; PMID 21168126]
10. Phosphorylation at Ser209 by MAPK14 [PhosphoSite]
11. Binding partners, no direction known: MAOA [HINT, HPRD; PMID 16129825]; NDRG1 [HPRD, SPIKE; PMID 17220478, 17145710]

Intercellular roles and location: intracellular, receptor, transmembrane